Pathway figure: Direct or indirect protein-protein interaction of AmotL2, FKBP51, IQGAP2 and interacting partners
Paper: Commitment of Scaffold Proteins in the Onco-Biology of Human Colorectal Cancer and Liver Metastases after Oxaliplatin-Based Chemotherapy. Deborah Rotoli, et al. Int J Mol Sci. 2017 Apr;18(4):891. PMC5412470, F7
Text mining of the figure suggests these Homo sapiens genes: FKBP5, TRAP1, FKBP4, FES, HSP90AB1, MAPK11, MAPK3, HSP90B1, MAPK13, MAPK9, MAPK1, MAP2K2, MAPK10, MAPK12, MAPK8, MAP2K1, AMOTL2, MAPK14, SRC

Caption: Model of direct or indirect protein-protein interaction of AmotL2, FKBP51, IQGAP2 and interacting partners. (PM) Plasma membrane. (NE) Nuclear envelope. AmotL2, as scaffold protein, may promote translocation and transcriptional activity of YAP. Upon YAP interaction with AmotL2, YAP shuttles between the cytoplasm and the nucleus. AmotL2 acts as a negative regulator of YAP by inducing its cytoplasmic retention or targeting it to cell junctions (1); Within the nucleus, YAP functions as a transcriptional coactivator of TEAD. The YAP-TEAD complex promotes the transcription of many genes that encode pro-proliferative and anti-apoptotic proteins. AmotL2 functions as a positive regulator of YAP by promoting its nuclear translocation (2), where AmotL2 may act as a cofactor for the transcription of a group of YAP-TEAD target genes (2); Both ways of translocation of FKBP51 between mitochondrial and nuclear pool. In the nucleus, FKBP51 regulates, presumably blocking, transcription of GR-target genes, and possibly other targets (3); Cytosolic FKBP51 interacts with glucocorticoid hormone receptor (GR) and HSP90. Upon binding, the GR heterocomplex exchanges FKBP51 for FKBP52. FKBP52-GR–chaperone complex is able to interact with dynein and walk by cytoskeletal tracts through cytosol and, through the nuclear pore, get into the nucleus, where dissociates and facilitates binding of the steroid-activated receptor to promoter sites (4); In its scaffolding function, IQGAP1 interacts with the MEK-ERK pathway hyperactivates ERK signaling and promotes tumor cell proliferation and survival (5). On the other hand, IQGAP1 interaction with the MEK-ERK pathway is dispensable in normal cell differentiation, growth, and survival []. IQGAP1 promotes cell division and proliferation through IQGAP1-TOR-Akt and suppresses differentiation and apoptosis driving to transformation [].
